Ggcx (MGI:MGI:1927655)
GO-CAM causal activity model. Organism: Mus musculus.

Annotated activities:
- Ggcx has gamma-glutamyl carboxylase activity [sequence similarity: PMID 10893417]